Complement C6/C7/C8/C9
Organism: Homo sapiens
Source: UniProt family, family

Members (6):
C6, C7, C8A, C8B, C9, PRF1